Reaction: NAD+ + (S)-3-Hydroxydecanoyl-CoA <-> NADH + H+ + 3-Oxodecanoyl-CoA (SABIO-RK)

Homo sapiens: long-chain-3-hydroxyacyl-CoA dehydrogenase (EC 1.1.1.211), HADHA (P40939). Source: Human liver long-chain 3-hydroxyacyl-coenzyme A dehydrogenase is a multifunctional membrane-bound beta-oxidation enzyme of mitochondria (PMID 1550553).
  H+ + 3-Oxodecanoyl-CoA + NADH => (S)-3-Hydroxydecanoyl-CoA + NAD+; tissue liver
Rattus norvegicus: 3-hydroxyacyl-CoA dehydrogenase (EC 1.1.1.35).
  NAD+ + (S)-3-Hydroxydecanoyl-CoA => 3-Oxodecanoyl-CoA + H+ + NADH; rate law Michaelis-Menten; pH 10.2, 30 °C; Km((S)-3-Hydroxydecanoyl-CoA) 8.8e-06 M, concentration(NAD+) 0.001 M, Vmax 0.004267 katal g^-1
  (S)-3-Hydroxydecanoyl-CoA + NAD+ => H+ + 3-Oxodecanoyl-CoA + NADH; rate law Michaelis-Menten; pH 10.2, 30 °C; concentration(NAD+) 0.001 M, Km((S)-3-Hydroxydecanoyl-CoA) 1.1e-06 M, Vmax 0.00012 katal g^-1